ubiquinol-9 biosynthesis (late decarboxylation)

Source: MetaCyc pathway diagram

Processes:
1. all-trans-nonaprenyl diphosphate + 4-hydroxybenzoate => diphosphate + 3-nonaprenyl-4-hydroxybenzoate
   catalysed by: 4-hydroxybenzoate polyprenyl diphosphate transferase [mitochondrial inner membrane]; UbiA (needs or is activated by a 1-acyl 2-lyso-phosphatidylethanolamine) (inhibited by a long-chain acyl-CoA, a fatty acid, IPP); PlqA
2. NADPH + 3-nonaprenyl-4-hydroxybenzoate + O2 + H+ => NADP+ + H2O + 3,4-dihydroxy-5-all-trans-nonaprenylbenzoate
3. 3,4-dihydroxy-5-all-trans-nonaprenylbenzoate + SAM => SAH + 3-methoxy-4-hydroxy-5-all-trans-nonaprenylbenzoate + H+
   catalysed by: 3-demethylubiquinone-9 3-O-methyltransferase [multifunctional] [mitochondrial inner membrane]
4. H+ + 3-methoxy-4-hydroxy-5-all-trans-nonaprenylbenzoate => 2-methoxy-6-(all-trans-nonaprenyl)phenol + CO2
5. 2-methoxy-6-(all-trans-nonaprenyl)phenol + NADPH + O2 + H+ => 2-methoxy-6-all trans-nonaprenyl-1,4-benzoquinol + NADP+ + H2O
   catalysed by: UbiL
6. 2-methoxy-6-all trans-nonaprenyl-1,4-benzoquinol + SAM => H+ + 6-methoxy-3-methyl-2-all-trans-nonaprenyl-1,4-benzoquinol + SAH
7. A(H2) + 6-methoxy-3-methyl-2-all-trans-nonaprenyl-1,4-benzoquinol + O2 => 3-demethylubiquinol-9 + A + H2O
   catalysed by: PA0655; 5-demethoxyubiquinol hydroxylase
8. 3-demethylubiquinol-9 + SAM => ubiquinol-9 + SAH + H+
   catalysed by: 3-demethylubiquinone-9 3-O-methyltransferase [multifunctional] [mitochondrial inner membrane] (needs or is activated by Mg2+ [mitochondrial inner membrane]) (inhibited by fumigatol [mitochondrial inner membrane])

Identifier: PWY-5871
